Saa3 (MGI:MGI:98223)
GO-CAM causal activity model. Organism: Mus musculus.

Annotated activities:
- Saa3 has Toll-like receptor 4 binding; input Tlr4 [PMID 18820689]
- Saa3 has chemoattractant activity [PMID 18820689]
- Saa3 acts causally upstream of or within cell chemotaxis [PMID 18820689]
- Saa3 acts causally upstream of or within cellular response to interleukin-1 [PMID 7959007]
- Saa3 acts causally upstream of or within response to bacterium [PMID 23012479]
- Saa3 acts causally upstream of or within I-kappaB phosphorylation (occurs in macrophage) [PMID 18820689]
Other statements:
- Saa3 (located in extracellular region) [PMID 18820689]